Campest-4-en-3beta-ol (cpd14520) in ModelSEED biochemistry

formula C28H48O, charge 0, mass 400.0; SMILES CC(C)[C@H](C)CC[C@@H](C)[C@H]1CC[C@H]2[C@@H]3CCC4=C[C@@H](O)CC[C@]4(C)[C@H]3CC[C@]12C; InChIKey CPQUIAPJXYFMHN-PODYLUTMSA-N

Synonyms: (24R)-24-methyl-cholest-4-en-3beta-ol; (24R)-Ergost-4-en-3beta-ol; methylcholestenol

KEGG C15784; MetaCyc CPD-708

Formed in:
- Campesterol <=> Campest-4-en-3beta-ol (rxn07271, EC 5.3.3.1)
Consumed in:
- NAD + Campest-4-en-3beta-ol <=> NADH + H+ + Campest-4-en-3-one (rxn07272)
- Campest-4-en-3beta-ol => 2 H+ + Campest-4-en-3-one (rxn24245, EC 1.1.1.145)